# Ribonucleoside-diphosphate reductase large chain 1 (RNR1, YER070W, UniProt P21524); also called Ribonucleotide reductase R1 subunit 1, Ribonucleotide reductase large subunit 1

Organism: Saccharomyces cerevisiae S288C
EC: 1.17.4.1
Location: Cytoplasm
General function: Involved in oxidation-reduction process
Specific function: Provides the precursors necessary for DNA synthesis. Catalyzes the biosynthesis of deoxyribonucleotides from the corresponding ribonucleotides

## Reactions
CDP + reduced thioredoxin => water + oxidized thioredoxin + dCDP
Uridine 5'-diphosphate + a reduced NrdH glutaredoxin-like protein => water + an oxidized NrdH glutaredoxin-like protein + dUDP

## Pathways
Glutathione metabolism (PW002395); Pyrimidine metabolism (PW002469); Glutathione metabolism (ec00480); Purine metabolism (ec00230); Pyrimidine metabolism (ec00240)

## Metabolites
CDP; Guanosine diphosphate; Uridine 5'-diphosphate; dUDP; water; dGDP; dADP; ADP; dCDP

## Gene Ontology
Component: ribonucleoside-diphosphate reductase complex; macromolecular complex; protein complex
Function: binding; nucleoside binding; purine nucleoside binding; adenyl nucleotide binding; adenyl ribonucleotide binding; ATP binding; oxidoreductase activity; protein binding; oxidoreductase activity, acting on CH or CH2 groups; catalytic activity; oxidoreductase activity, acting on CH or CH2 groups, disulfide as acceptor; ribonucleoside-diphosphate reductase activity
Process: macromolecule metabolic process; DNA metabolic process; DNA replication; cellular macromolecule metabolic process; oxidation reduction; metabolic process

## References
PMID 9169868, PMID 2199320, PMID 8121398, PMID 10593972, PMID 10716984, PMID 11893751, PMID 14562106, PMID 12732713, PMID 15665377, PMID 17563356, PMID 18407956, PMID 16537479, PMID 16537480, PMID 18610997